Pathway figure: Promotion of Bone Morphogenetic Protein Signaling by Tetraspanins and Glycosphingolipids
Paper: Promotion of Bone Morphogenetic Protein Signaling by Tetraspanins and Glycosphingolipids. Zhiyu Liu, et al. PLoS Genet. 2015 May;11(5):e1005221. PMC4433240, Fig 7

Caption: Tetraspanins TSP-21, TSP-12 and TSP-14 (collectively TSPs) interact with each other to organize membranes into microdomains that are enriched in glycosphingolipids (GSLs). Via interacting with the type I receptor SMA-6, the tetraspanins may recruit the receptors or the ligand-receptor complex (DBL-1/BMP, SMA-6/RI, DAF-4/RII) and their associated modulators (DRAG-1/RGM, UNC-40/neogenin and SMA-10/LRIG) to these microdomains, resulting in enhanced BMP signaling. Alternatively, but not mutually exclusively, these tetraspanins may function to regulate the trafficking of their associated receptor SMA-6 and possibly other components in the Sma/Mab pathway to promote BMP signaling.
